Pathway figure: Main metabolic pathways in CHO cell extracted from the Kyoto Encyclopedia of Genes and Genomes (KEGG) pathway tool (Kanehisa and Gota
Paper: Wheels turning: CHO cell modeling moves into a digital biomanufacturing era. Sandeep Ranpura, et al. Comput Struct Biotechnol J. 2025;27(NA). PMC12269988, F1

Caption: Main metabolic pathways in CHO cell extracted from the Kyoto Encyclopedia of Genes and Genomes (KEGG) pathway tool (Kanehisa and Gota., 2000) driving biomass, antibody expression and characteristics
